Organism: Hydrogenovibrio crunogenus (strain DSM 25203 / XCL-2) (Thiomicrospira crunogena)

Sub-pathway: 3-deoxy-D-manno-octulosonate from D-ribulose 5-phosphate
Step 2 of 3: 2-dehydro-3-deoxyphosphooctonate aldolase, gene kdsA (Tcr_1261), UniProt Q31G67, EC 2.5.1.55
  D-arabinose 5-phosphate + phosphoenolpyruvate + H2O = 3-deoxy-alpha-D-manno-2-octulosonate-8-phosphate + phosphate [RHEA:14053]
  Location: Cytoplasm
  Evidence for the pathway: by sequence model

Pathway: 3-deoxy-D-manno-octulosonate biosynthesis (carbohydrate biosynthesis) in Hydrogenovibrio crunogenus (strain DSM 25203 / XCL-2) (Thiomicrospira crunogena).
